Pathway figure: Improved energy efficiency in microbial fuel cells by bioethanol and electricity co-generation
Paper: Improved energy efficiency in microbial fuel cells by bioethanol and electricity co-generation. Rong Xie, et al. Biotechnol Biofuels Bioprod. 2022;15:84. PMC9382818, F1
Text mining of the figure suggests these Homo sapiens genes: MB, MDH1, MDH2, PDC, IDH2, IDH1

Caption: a Schematic diagram of yeast microbial fuel cell. b Regulation of the Saccharomyces cerevisiae metabolic pathway to accumulate excess electrons in the yeast cell. Knockdown of genes associated with NAD(P)H depletion in yeast cells (marked in red), specifically lactate dehydrogenase genes dld1, dld2, dld3 in the pyruvate metabolism and genes associated with depletion of reduced coenzymes in the citric acid cycle including mitochondrial malic enzyme mae, malate dehydrogenase mdh1, mdh2, mdh3, NADP-specific isocitrate dehydrogenases idp1, idp2, idp3, old yellow enzyme oye2, oye3.
